EC 1.13.11.12: linoleate 13S-lipoxygenase (BRENDA) (part 4 of 5)
Reaction: alpha-linolenate + O2 = (9Z,11E,13S,15Z)-13-hydroperoxyoctadeca-9,11,15-trienoate

Expression:
- isoform LOX4 is not influenced by salt stress; Solanum lycopersicum [Upadhyay 2019]
- the expression levels of all isoforms are not affected by the Plasmodiophora brassicae infection; Raphanus sativus [Wang 2019]
- down-regulated (Lox is a low-expression gene, no expression in wild-type strain NRRL 3357); Aspergillus flavus [Horowitz Brown 2008]
- down-regulated (in all antisense transgenic rice lines and more than half of the sense lines the expression levels of LOX1, the levels of enzyme activity, and the levels of the endogenous LOX1 products (jasmonic acid, (Z)-3-hexenal and colneleic acid) at 6, 48, and 48 h after brown planthopper feeding respectively, are below the levels found in non-transgenic control plants); Oryza sativa [Wang 2008]
- down-regulated (isoforms LOX3 and 10 are immediately downregulated by heat stress. Isoforms LOX10 and 11 are immediately downregulated by cold stress. Isoform LOX12 is immediately downregulated by salt stress. Isoforms LOX4 and 10 are immediately downregulated by drought stress); Solanum lycopersicum [Upadhyay 2019]
- down-regulated (low temperature (4°C) significantly decreases the expression levels of isoforms LOX4, 10, and 11. High temperature (40°C) significantly decreases the expression level of isoform LOX3. NaCl treatment significantly decreases the expression levels of isoforms LOX3, 4, and 6); Raphanus sativus [Wang 2019]
- up-regulated (0.04 mM honokiol markedly activates cellular 15-LOX-1 expression); Homo sapiens [Liu 2010]
- up-regulated (LOX1 transcripts accumulate rapidly and transiently in response to wounding or brown planthopper attack, reaching a peak 3 h after wounding and 6 h after insect feeding. Transgenic rice lines show altered LOX1 activity); Oryza sativa [Wang 2008]
- up-regulated (Lox is expressed in the complemented strains TSHB3.1C and TSHB3.5C. While complemented strain TSHB3.1C (harboring a single-copy insertion) expresses a clear transcript, complemented strain TSHB3.5C (harboring at least two copies of lox and likely more) produces a greatly increased transcript and also produces an additional smaller band, which is absent in the single-copy strain TSHB3.1C); Aspergillus flavus [Horowitz Brown 2008]
- up-regulated (Oep2LOX2 transcript levels increase in Picual and Arbequina mesocarps during development and ripening, showing a maximum at turning stage, whereas Oep1LOX2 exhibits constant expression levels in both olive varieties and tissues); Olea europaea [Padilla 2009]
- up-regulated (cadmium induces lipoxygenase activity); Hordeum vulgare [Tamas 2009]
- up-regulated (expression of the tomato gene encoding 13-lipoxygenase, TomloxD, is stimulated by wounding, pathogen infection, jasmonate, and systemin); Solanum lycopersicum [Hu 2013]
- up-regulated (isoforms LOX4, 11, and 12 are immediately upregulated by heat stress. Isoforms LOX4 and 12 are immediately upregulated by cold stress. Isoforms LOX3, 10, and 11 are immediately upregulated by salt stress. Isoforms LOX3 and 11 are immediately upregulated by drought stress); Solanum lycopersicum [Upadhyay 2019]
- up-regulated (methyljasmonate-induced oxidative burst, causing considerable oxidative stress, leads to the induction of a fatty acid oxidation cascade, resulting in the synthesis of hydroxy-oxylipins and the upregulation of the 13-lipoxygenase pathway); Gracilaria dura [Zhou 2014]
- up-regulated (the LOX2 gene is upregulated after wounding plus water and wounding plus Manduca sexta oral secretions treatment); Nicotiana attenuata [Allmann 2010]
- up-regulated (the LOX3 gene is upregulated after wounding plus water and wounding plus Manduca sexta oral secretions treatment); Nicotiana attenuata [Allmann 2010]
- up-regulated (the exposure to NaCl increases the isoforms LOX7 and LOX8 expression levels by 2.2fold and 3.7fold, respectively. The expression levels of isoforms LOX7, 8, and 9 are considerably upregulated by high (40°C) and low (4°C) temperatures and PEG treatment. Isoform LOX11 expression is upregulated approximately 5fold in response to the high-temperature (40°C) and PEG treatments); Raphanus sativus [Wang 2019]
- up-regulated (the up-regulation of the enzyme gene is a component of the durum wheat response to hyperosmotic stress. Under mannitol and NaCl stress, a strong increase in the enzyme activity is observed); Triticum turgidum subsp. durum [Menga 2020]

Localisation:
- isoenzyme Oep1LOX2 and Oep2LOX2 contain an N-terminal chloroplastic transit peptide; Olea europaea [Padilla 2009]
- lipid body; Cucumis sativus [Feussner 1998]
- no localization in plastids, immunolocalisation of LOX protein, overview; Casuarina glauca, Datisca glomerata [Demchenko 2012]
- not in chloroplasts; Malus domestica [Schiller 2015]
- cell wall; Hordeum vulgare [Tamas 2009]
- chloroplast; Olea europaea, Oryza sativa, Cucumis melo var. makuwa, Arabidopsis thaliana [Padilla 2009, Wang 2008, Cao 2016, Maynard 2021]
- cytoplasm; Hordeum vulgare [Tamas 2009]
- cytosol (the enzyme is only found in the cytosol of uninfected cell types in the nodules); Casuarina glauca, Datisca glomerata [Demchenko 2012]
- extracellular; Pseudomonas aeruginosa [Lu 2013]
- extracellular (the enzyme is secreted); Pseudomonas aeruginosa [Banthiya 2015]
- plasma membrane; Hordeum vulgare, Cucumis melo var. makuwa [Tamas 2009, Cao 2016]
- plastid; Vitis vinifera [Pilati 2017]
- thylakoid membrane; Vitis vinifera [Pilati 2017]

Source tissue:
- cultivar/tissue specific expression of RCI-1, which is barely expressed in seeds; Oryza sativa [Roychowdhury 2016]
- maximal enzyme production at growth temperature of 30°C, activity increases gradually for plants between 15°C and 30°C but is slightly decreased when they are exposed to 30°C or 35°C; Ipomoea nil [Nam 2012]
- no obvious nodule-specific isoforms, the enzyme is detected in conglomerates at the cytosolic surface of amyloplasts. Immunolocalisation of LOX protein, overview; Datisca glomerata [Demchenko 2012]
- no obvious nodule-specific isoforms. Immunolocalisation of LOX protein; Casuarina glauca [Demchenko 2012]
- no visible PCR bands from isozymes MdLOX1d, MdLOX4a, MdLOX5d, MdLOX5e and MdLOX9a during fruit development; Malus domestica [Schiller 2015]
- AGS cell; Homo sapiens [Liu 2010]
- bolting stage (highest expression of isoform LOX7); Raphanus sativus [Wang 2019]
- callus; Olea europaea [Williams 2008]
- cornea; Mus musculus [Ogawa 2020]
- cotyledon; Cucumis sativus [Feussner 1998]
- eosinophil eosinophils are the major cell type expressing 12/15-LOX during the corneal wound healing process; Mus musculus [Ogawa 2020]
- fibroblast; Homo sapiens [Goftari 2019]
- flower (highest expression of isoform LOX7); Raphanus sativus [Wang 2019]
- flower bud; Ipomoea nil [Nam 2012]
- flower bud (Lox2 and Lox3 are present to a lesser extent, compared to leaf); Solanum tuberosum [Royo 1996]
- fruit; Olea europaea [Padilla 2009]
- fruit (expression analysis of isozymes); Malus domestica [Schiller 2015]
- fruit (is mainly expressed at late developmental stages, two Lox genes expressed in black olives. Increase of the LOX activity at the end of the green stage and the turning stage of the olives, and the maximum is reached at the black stage); Olea europaea [Palmieri-Thiers 2009]
- leaf; Hordeum vulgare, Nicotiana attenuata, Solanum lycopersicum [Vörös 1998, Allmann 2010, Hu 2013, Upadhyay 2019]
- leaf (LOX2 level starts to rise steadily up to 24 h after jasmonic acid treatment, maximal lox3 levels are attained around 30 min after wounding or jasmonic acid treatment); Solanum tuberosum [Royo 1996]
- leaf (Oep1LOX2 predominantely expressed); Olea europaea [Padilla 2009]
- leaf (highest expression of isoform LOX6); Raphanus sativus [Wang 2019]
- mesocarp (Oep2LOX2 shows the highest expression levels in mature mesocarp tissue); Olea europaea [Padilla 2009]
- MKN-45 cell; Homo sapiens [Liu 2010]
- mycelium; Fusarium oxysporum, Lasiodiplodia theobromae [Brodhun 2013, Patel 2015]
- NCI-N87 cell; Homo sapiens [Liu 2010]
- PC-3 cell; Homo sapiens [Goftari 2019]
- root; Hordeum vulgare, Casuarina glauca, Datisca glomerata, Zea mays [Tamas 2009, Demchenko 2012, Ogorodnikova 2015]
- root (Lox3 is detected in roots, Lox2 levels in roots is below limit of detection); Solanum tuberosum [Royo 1996]
- root (highest expression of isoform LOX3); Raphanus sativus [Wang 2019]
- root nodule; Casuarina glauca [Demchenko 2012]
- root nodule (restricted to uninfected cortical cells); Datisca glomerata [Demchenko 2012]
- SC-M1 cell; Homo sapiens [Liu 2010]
- seed; Momordica charantia [Hornung 2008]
- seed (Oep2LOX2 during development and ripening of Picual and Arbequina olive fruit); Olea europaea [Padilla 2009]
- seed (low abundance in immature seeds); Oryza sativa [Wang 2008]
- seedling; Solanum lycopersicum, Triticum turgidum subsp. durum [Hu 2013, Menga 2020]
- seedling (low abundance in newly germinated seedlings); Oryza sativa [Wang 2008]
- seedpod (highest expression of isoforms LOX4 and LOX6); Raphanus sativus [Wang 2019]

Variants:
- deletion of lox greatly diminishes density-dependent development of both sclerotia and conidia, resulting in an overall increase in the number of sclerotia and a decrease in the number of conidia at high cell densities. Lox mutants show decreased linoleic acid LOX activity; Aspergillus flavus [Horowitz Brown 2008]
- enzyme knockout in Oryza sativa by hpRNAi expression, transfection via Agrobacterium tumefaciens strain EHA105; Oryza sativa [Roychowdhury 2016]
- generation of transgenic tomato plants with greatly increased TomloxD content using sense constructs under the control of the CaMV 35S promoter. Expression levels of defense genes LeHSP90, LePR1, LePR6 and LeZAT in the transformants are higher than those in non-transformed plants, realtime RT-PCR expression analysis, overview. Transgenic plants harboring TomloxD are more tolerant to Cladosporium fulvum and high temperature stress than non-transformed tomato plants; Solanum lycopersicum [Hu 2013]
- A420G (the mutation leads to an enzyme variant with pronounced dual specificity favoring arachidonic acid 11R-oxygenation. The mutation impairs the catalytic activity by about 80% and leads to 2fold improved oxygen affinity compared to the wild type); Pseudomonas aeruginosa [Kalms 2017]
- G567A (site-directed mutagenesis, the mutant converts the dual positional specific LOX1:Md:1a to an enzyme with a high specificity for 9(S)-hydroperoxide formation); Malus domestica [Schiller 2015]
- Q599H (converts the enzyme to a pure 13-LOX); Momordica charantia [Hornung 2008]

Subunits:
- enzyme domain structure, overview; Cucumis melo var. makuwa [Cao 2016]
- x * 100912, isoform LOX6, calculated from amino acid sequence; Arabidopsis thaliana [Maynard 2021]
- x * 102301, sequence calculation; Cucumis melo var. makuwa [Cao 2016]
- x * 102312, sequence calculation; Cucumis melo var. makuwa [Cao 2016]
- x * 106000, calculated from sequence; Hordeum vulgare [Vörös 1998]
- x * 106600, recombinant His-tagged isozyme LOX2b, SDS-PAGE; Malus domestica [Schiller 2015]
- x * 70000, SDS-PAGE; Pseudomonas aeruginosa [Lu 2013, Kalms 2017]
- x * 70891, calculated from sequence; Nostoc punctiforme [Lang 2007]
- x * 80000, SDS-PAGE; Myxococcus xanthus [Qian 2017]
- x * 95061, isoform LOX2, calculated from amino acid sequence; Arabidopsis thaliana [Maynard 2021]
- x * 96750, calculated from amino acid sequence; Triticum turgidum subsp. durum [Menga 2020]
- x * 96791, isoform LOX3, calculated from amino acid sequence; Arabidopsis thaliana [Maynard 2021]
- x * 97830, isoform LOX4, calculated from amino acid sequence; Arabidopsis thaliana [Maynard 2021]
- x * 98000, SDS-PAGE and immunoblot; Olea europaea [Palmieri-Thiers 2009]
- x * 98400, calculated from sequence; Olea europaea [Palmieri-Thiers 2009]
- heterodimer (1 * 55000 + 1 * 46000, SDS-PAGE); Glycine max [Park 2020]
- homodimer (2 * 75000, SDS-PAGE); Burkholderia thailandensis [An 2015]
- homodimer (2 * 8500, recombinant His-tagged enzyme, SDS-PAGE); Fusarium oxysporum [Brodhun 2013]
- monomer (1 * 105000, SDS-PAGE, His-tagged enzyme); Oryza sativa [Wang 2008]
- monomer (1 * 45000, SDS-PAGE); Lasiodiplodia theobromae [Patel 2015]
- monomer (1 * 93000, SDS-PAGE); Lasiodiplodia theobromae [Patel 2015]

Molecular weight:
- 101000 Da (gel filtration); Glycine max [Park 2020]
- 101700 Da (sequence analysis, isoform Oep2LOX2); Olea europaea [Padilla 2009]
- 103400 Da (sequence analysis, isoform Oep1LOX2); Olea europaea [Padilla 2009]
- 105000 Da (1 * 105000, SDS-PAGE, His-tagged enzyme); Oryza sativa [Wang 2008]
- 106000 Da (x * 106000, calculated from sequence); Hordeum vulgare [Vörös 1998]
- 150000 Da (gel filtration); Burkholderia thailandensis [An 2015]
- 160000 Da (about, recombinant His-tagged enzyme, gel filtration); Fusarium oxysporum [Brodhun 2013]
- 45000 Da (gel filtration); Lasiodiplodia theobromae [Patel 2015]
- 70000 Da (x * 70000, SDS-PAGE); Pseudomonas aeruginosa [Lu 2013]
- 70891 Da (x * 70891, calculated from sequence); Nostoc punctiforme [Lang 2007]
- 8500 Da (2 * 8500, recombinant His-tagged enzyme, SDS-PAGE); Fusarium oxysporum [Brodhun 2013]
- 93000 Da (gel filtration); Lasiodiplodia theobromae [Patel 2015]
- 95000 Da (Western blotting and gel filtration); Olea europaea [Williams 2008]
- 98000 Da (x * 98000, SDS-PAGE and immunoblot); Olea europaea [Palmieri-Thiers 2009]
- 98400 Da (x * 98400, calculated from sequence); Olea europaea [Palmieri-Thiers 2009]

pH optimum:
- 10; Glycine max [Jacquot 2008b]
- 3; Myxococcus xanthus [Qian 2017]
- 4.5-8.5 (broad optimum with a maximum at pH 8.0, substrate: linoleate); Nostoc punctiforme [Lang 2007]
- 4.8; Oryza sativa [Wang 2008]
- 5; Cucumis melo var. makuwa [Cao 2016]
- 5.5; Cucumis melo var. makuwa [Cao 2016]
- 6; Olea europaea, Solanum tuberosum, Lasiodiplodia theobromae [Palmieri-Thiers 2009, Royo 1996, Patel 2015]
- 6.25 (isoform Oep1LOX2); Olea europaea [Padilla 2009]
- 6.3 (isoenzyme Oep2LOX2); Olea europaea [Padilla 2009]
- 6.75 (isoform Oep2LOX2); Olea europaea [Padilla 2009]
- 6.8 (isoenzyme Oep1LOX2); Olea europaea [Padilla 2009]
- 7; Hordeum vulgare, Malus domestica [Vörös 1998, Schiller 2015]
- 7-9 (linoleic acid is a considerably better substrate for SBLO-1 at pH 9.0 than at pH 7.0, while the activity with linoleyltrimethylammonium ion is the same at pH 7.0 and pH 9.0); Glycine max [Chohany 2011]
- 7.2 (triolein as substrate); Cucumis sativus [Feussner 1998]
- 7.5; Burkholderia thailandensis, Triticum turgidum subsp. durum [An 2015, Menga 2020]
- 7.5 (recombinant enzyme); Pseudomonas aeruginosa [Lu 2013]
- 8; Fusarium oxysporum [Brodhun 2013]
- 8 (for alpha-linolenic acid); Olea europaea [Williams 2008]
- 8.8 (for linoleic acid); Olea europaea [Williams 2008]
- 9; Glycine max [Detsi 2009, Pastore 2009, Kubo 2008]
- 9.5; Glycine max [Park 2020]

pH range:
- 2.5-3.5 (about 85% activity at pH 2.5, 100% activity at pH 3.0, about 85% activity at pH 3.5. The enzyme activity decreases dramatically at pH values greater than 4.0, while catalytic activity is barely detected at pH values of greater than 6.0); Myxococcus xanthus [Qian 2017]
- 5.5-8 (activity range, overview); Pseudomonas aeruginosa [Lu 2013]
- 5.6-8.5 (pH 5.6. about 50% of maximal activity, pH 8.5: about 70% of maximal activity); Cucumis sativus [Feussner 1998]
- 6-7 (enzyme from cultivar Hanka is highly active between pH 6.0 and 7.0); Pisum sativum subsp. sativum [Liburdi 2021]
- 6-7 (enzyme from cultivar Irina is highly active between pH 6.0 and 7.0); Pisum sativum subsp. sativum [Liburdi 2021]
- 6-7 (enzyme from cultivar Lutra is highly active between pH 6.0 and 7.0); Pisum sativum subsp. sativum [Liburdi 2021]
- 6-7 (enzyme from cultivar Pinklevi is highly active between pH 6.0 and 7.0); Lens culinaris [Liburdi 2021]
- 6-7 (enzyme from cultivar Rezi is highly active between pH 6.0 and 7.0); Lens culinaris [Liburdi 2021]
- 6-7 (highly active between pH 6.0 and 7.0); Lens culinaris, Pisum sativum subsp. sativum [Liburdi 2021]
- 6-9.5 (over 60% of maxmal activity within this range); Malus domestica [Schiller 2015]
- 6.5-8.5 (over 50% of maximal activity at pH 6.5-8.0, 40% of maximal activity at pH 8.5); Burkholderia thailandensis [An 2015]
- 7-10.5 (activity range, overview. Low activity below pH 7.0, maximum activity at pH 8.0, 75% of maximal activity at up to pH 10.5); Fusarium oxysporum [Brodhun 2013]
- 7.8-8.4 (at pH 7.8, ca. 50% of maximal activity, at pH 8.4, ca. 30% of maximal activity, substrate alpha-linoleic acid); Olea europaea [Williams 2008]
- 8-10 (the enzyme has about 60% activity at pH 8.0 and about 70% activity at pH10.0); Glycine max [Park 2020]
- 8.5-8.9 (at pH 8.5, ca. 30% of maximal activity, at pH 8.9, ca. 80% of maximal activity, substrate linolenic acid); Olea europaea [Williams 2008]

Temperature optimum:
- 22 °C (assay at room temperaature); Fusarium oxysporum [Brodhun 2013]
- 25 °C; Burkholderia thailandensis, Malus domestica [An 2015, Schiller 2015]
- 25 °C (assay at); Hordeum vulgare, Glycine max [Vörös 1998, Chohany 2011]
- 25 °C (recombinant enzyme); Pseudomonas aeruginosa [Lu 2013]
- 30 °C (enzyme activity gradually decreases at temperatures above 30°C); Myxococcus xanthus [Qian 2017]
- 35 °C; Cucumis melo var. makuwa [Cao 2016]
- 35 °C (isoenzyme Oep2LOX2); Olea europaea [Padilla 2009]
- 35 °C (isoform Oep2LOX2); Olea europaea [Padilla 2009]
- 40 °C; Lasiodiplodia theobromae, Glycine max [Patel 2015, Park 2020]
- 45 °C; Cucumis melo var. makuwa [Cao 2016]
- 45 °C (isoenzyme Oep1LOX2); Olea europaea [Padilla 2009]
- 45 °C (isoform Oep1LOX2); Olea europaea [Padilla 2009]
- 50 °C; Lasiodiplodia theobromae [Patel 2015]

Temperature range:
- 10-40 °C (over 50% of maximal activity within this range); Burkholderia thailandensis [An 2015]
- 15-55 °C (more than 85% of maximal activity in the temperature-range: 15-55°C, isoenzyme Oep1LOX2); Olea europaea [Padilla 2009]
- 15-55 °C (recombinant Oep1LOX2 exhibits more than 85% of its maximal activity, whereas Oep2LOX2 displays about 50-100% of its maximal activity); Olea europaea [Padilla 2009]
- 15-55 °C (the enzyme has 51.51% activity at 15°C and 63.97% activity at 55°C); Glycine max [Park 2020]
- 20-40 °C (the relative activity is greater than 60% within the temperature range of 20-40°C); Myxococcus xanthus [Qian 2017]
- 20-50 °C (enzyme activity of CmLOX10 increases as temperature rises between 20°C and 45°C and then decreases at 50°C, profile overview); Cucumis melo var. makuwa [Cao 2016]
- 20-50 °C (enzyme activity of CmLOX13 is sharply decreased when the temperature is higher than 35°C, profile overview); Cucumis melo var. makuwa [Cao 2016]
- 20-60 °C (activity range, overview); Pseudomonas aeruginosa [Lu 2013]
- 30-60 °C (enzyme from cultivar Hanka is highly active between 30 and 60°C); Pisum sativum subsp. sativum [Liburdi 2021]
- 30-60 °C (enzyme from cultivar Irina is highly active between 30 and 60°C); Pisum sativum subsp. sativum [Liburdi 2021]
- 30-60 °C (enzyme from cultivar Lutra is highly active between 30 and 60°C); Pisum sativum subsp. sativum [Liburdi 2021]
- 30-60 °C (enzyme from cultivar Pinklevi is highly active between 30 and 60°C); Lens culinaris [Liburdi 2021]
- 30-60 °C (enzyme from cultivar Rezi is highly active between 30 and 60°C); Lens culinaris [Liburdi 2021]
- 30-60 °C (highly active between 30 and 60°C); Lens culinaris, Pisum sativum subsp. sativum [Liburdi 2021]
- 30-75 °C (activity range); Lasiodiplodia theobromae [Patel 2015]
- 5-45 °C (isozyme LOX2:Md:2b shows negligible activity at temperatures higher than 45°C, LOX2:Md:2b displays considerably high activity at 5°C with 60% of maximal activity); Malus domestica [Schiller 2015]

pI:
- 5.9 (sequence analysis, isoform Oep2LOX2); Olea europaea [Padilla 2009]
- 5.95 (calculated from sequence); Olea europaea [Palmieri-Thiers 2009]
- 6.1 (calculated from amino acid sequence); Triticum turgidum subsp. durum [Menga 2020]
- 6.1 (sequence calculation); Cucumis melo var. makuwa [Cao 2016]
- 6.34 (sequence calculation); Cucumis melo var. makuwa [Cao 2016]
- 7.2 (sequence analysis, isoform Oep1LOX2); Olea europaea [Padilla 2009]

pH stability:
- 6 (the enzyme retains about 95% activity after 10 min at pH 6.0. After 10 min incubation at pH 3.0-5.0 or 7.0-10.0, the enzyme retains about 60-70% of the original activity); Myxococcus xanthus [Qian 2017]
- 6-10 (the enzyme is highly stable at pH 6.0-10.0, retaining over 80% of its original catalytic activity after 24 h); Glycine max [Park 2020]

Thermal stability:
- 20-40 °C (thermal inactivation of the purified recombinant enzyme follows first-order kinetics, with half-lives for linoleic acid of 900, 122, 51, and 21 min at 20°C, 25°C, 30°C, 35!C, and 40°C, respectively. Instability of the enzyme above 30°C); Burkholderia thailandensis [An 2015]
- 20-65 °C (purified extracellular enzyme, 25°C, 7 min, stable at up to 35°C, loss of 10% activity at 40°C, and of 20% at 50°C, 10% activity remaining at 60°C, inactivation at 65°C); Pseudomonas aeruginosa [Lu 2013]
- 25-60 °C (the thermal stability is highest at 25°C. Less than 50% of the original activity remains after heat treatment at 50°C for 5 min, and the enzyme is completely inactive after treatment at 60°C for 10 min); Myxococcus xanthus [Qian 2017]
- 40-70 °C (the enzyme shows no loss of catalytic activity at temperatures up to 40°C after 15 min incubation. When the temperature increases above 40 °C, the enzyme dramatically loses its catalytic activity by 56% at 60°C and is fully deactivated at 70°C); Glycine max [Park 2020]

References:
[Horowitz Brown 2008] Horowitz Brown, S.; Zarnowski, R.; Sharpee, W.C.; Keller, N.P. Morphological transitions governed by density dependence and lipoxygenase activity in Aspergillus flavus (2008), Appl. Environ. Microbiol., 74, 5674-5685.
[Palmieri-Thiers 2009] Palmieri-Thiers, C.; Canaan, S.; Brunini, V.; Lorenzi, V.; Tomi, F.; Desseyn, J.L.; Garscha, U.; Oliw, E.H.; Berti, L.; Maury, J. A lipoxygenase with dual positional specificity is expressed in olives (Olea europaea L.) during ripening (2009), Biochim. Biophys. Acta, 1791, 339-346.
[Detsi 2009] Detsi, A.; Majdalani, M.; Kontogiorgis, C.A.; Hadjipavlou-Litina, D.; Kefalas, P. Natural and synthetic 2-hydroxy-chalcones and aurones: Synthesis, characterization and evaluation of the antioxidant and soybean lipoxygenase inhibitory activity (2009), Bioorg. Med. Chem., 17, 8073-8085.
[Vörös 1998] Vörös, K.; Feussner, I.; Kühn, H.; Lee, J.; Graner, A.; Löbler, M.; Parthier, B.; Wasternack, C. Characterization of a methyljasmonate-inducible lipoxygenase from barley (Hordeum vulgare cv. Salome) leaves (1998), Eur. J. Biochem., 251, 36-44.
[Feussner 1998] Feussner, I.; Bachmann, A.; H๖hne, M.; Kindl, H. All three acyl moieties of trilinolein are efficiently oxygenated by recombinant His-tagged lipid body lipoxygenase in vitro (1998), FEBS Lett., 431, 433-436.
[Pastore 2009] Pastore, D.; Laus, M.N.; Tozzi, D.; Fogliano, V.; Soccio, M.; Flagella, Z. New tool to evaluate a comprehensive antioxidant activity in food extracts: Bleaching of 4-nitroso-N,N-dimethylaniline catalyzed by soybean lipoxygenase-1 (2009), J. Agric. Food Chem., 28, 9682-9292.
[Padilla 2009] Padilla, M.N.; Hernandez, M.L.; Sanz, C.; Martínez-Rivas, J.M. Functional characterization of two 13-lipoxygenase genes from olive fruit in relation to the biosynthesis of volatile compounds of virgin olive oil (2009), J. Agric. Food Chem., 57, 9097-9107.
[Royo 1996] Royo, J.; Vancanneyt, G.; Perez, A.G.; Sanz, C.; Störmann, K.; Rosahl, S.; Sanchez-Serrano, J.J. Characterization of three potato lipoxygenases with distinct enzymatic activities and different organ-specific and wound-regulated expression patterns (1996), J. Biol. Chem., 271, 21012-21009.
[Jacquot 2008b] Jacquot, C.; McGinley, C.M.; Plata, E.; Holman, T.R.; van der Donk, W.A. Synthesis of 11-thialinoleic acid and 14-thialinoleic acid, inhibitors of soybean and human lipoxygenases (2008), Org. Biomol. Chem., 6, 4242-4252.
[Lang 2007] Lang, I.; Feussner, I. Oxylipin formation in Nostoc punctiforme (PCC73102) (2007), Phytochemistry, 68, 1120-1127.
[Williams 2008] Williams, M.; Harwood, J.L. Characterisation of lipoxygenase isoforms from olive callus cultures (2008), Phytochemistry, 69, 2532-2538.
[Hornung 2008] Hornung, E.; Kunze, S.; Liavonchanka, A.; Zimmermann, G.; Kühn, D.; Fritsche, K.; Renz, A.; Kühn, H.; Feussner, I. Identification of an amino acid determinant of pH regiospecificity in a seed lipoxygenase from Momordica charantia (2008), Phytochemistry, 69, 2774-2780.
[Wang 2008] Wang, R.; Shen, W.; Liu, L.; Jiang, L.; Liu, Y.; Su, N.; Wan, J. A novel lipoxygenase gene from developing rice seeds confers dual position specificity and responds to wounding and insect attack (2008), Plant Mol. Biol., 66, 401-414.
[Tamas 2009] Tamas, L.; Dudikova, J.; Durcekova, K.; Haluskova, L.; Huttova, J.; Mistrik, I. Effect of cadmium and temperature on the lipoxygenase activity in barley root tip (2009), Protoplasma, 235, 17-25.
[Kubo 2008] Kubo, I.; Ha, T.J.; Tsujimoto, K.; Tocoli, F.E.; Green, I.R. Evaluation of lipoxygenase inhibitory activity of anacardic acids (2008), Z. Naturforsch. C, 63, 539-546.
[Liu 2010] Liu, S.H.; Shen, C.C.; Yi, Y.C.; Tsai, J.J.; Wang, C.C.; Chueh, J.T.; Lin, K.L.; Lee, T.C.; Pan, H.C.; Sheu, M.L. Honokiol inhibits gastric tumourigenesis by activation of 15-lipoxygenase-1 and consequent inhibition of peroxisome proliferator-activated receptor-gamma and COX-2-dependent signals (2010), Br. J. Pharmacol., 160, 1963-1972.
[Allmann 2010] Allmann, S.; Halitschke, R.; Schuurink, R.C.; Baldwin, I.T. Oxylipin channelling in Nicotiana attenuata: lipoxygenase 2 supplies substrates for green leaf volatile production (2010), Plant Cell Environ., 33, 2028-2040.
[Lu 2013] Lu, X.; Zhang, J.; Liu, S.; Zhang, D.; Xu, Z.; Wu, J.; Li, J.; Du, G.; Chen, J. Overproduction, purification, and characterization of extracellular lipoxygenase of Pseudomonas aeruginosa in Escherichia coli (2013), Appl. Microbiol. Biotechnol., 97, 5793-5800.
[Chohany 2011] Chohany, L.E.; Bishop, K.A.; Camic, H.; Sup, S.J.; Findeis, P.M.; Clapp, C.H. Cationic substrates of soybean lipoxygenase-1 (2011), Bioorg. Chem., 39, 94-100.
[Nam 2012] Nam, K.H.; Yoshihara, T. Interactions among LOX metabolites regulate temperature-mediated flower bud formation in morning glory (Pharbitis nil) (2012), J. Plant Physiol., 169, 1815-1820.
[Demchenko 2012] Demchenko, K.; Zdyb, A.; Feussner, I.; Pawlowski, K. Analysis of the subcellular localisation of lipoxygenase in legume and actinorhizal nodules (2012), Plant Biol., 14, 56-63.
[Hu 2013] Hu, T.; Zeng, H.; Hu, Z.; Qv, X.; Chen, G. Overexpression of the tomato 13-lipoxygenase gene TomloxD increases generation of endogenous jasmonic acid and resistance to Cladosporium fulvum and high temperature (2013), Plant Mol. Biol. Rep., 31, 1141-1149.
[Brodhun 2013] Brodhun, F.; Cristobal-Sarramian, A.; Zabel, S.; Newie, J.; Hamberg, M.; Feussner, I. An iron 13S-lipoxygenase with an alpha-linolenic acid specific hydroperoxidase activity from Fusarium oxysporum (2013), PLoS ONE, 8, e64919.
[Patel 2015] Patel, D.D.; Patel, R.R.; Thakkar, V.R. Purification, characterization and application of lipoxygenase isoenzymes from Lasiodiplodia theobromae (2015), Appl. Biochem. Biotechnol., 175, 513-525 .
[An 2015] An, J.U.; Kim, B.J.; Hong, S.H.; Oh, D.K. Characterization of an omega-6 linoleate lipoxygenase from Burkholderia thailandensis and its application in the production of 13-hydroxyoctadecadienoic acid (2015), Appl. Microbiol. Biotechnol., 99, 5487-5497 .
[Banthiya 2015] Banthiya, S.; Pekarova, M.; Kuhn, H.; Heydeck, D. Secreted lipoxygenase from Pseudomonas aeruginosa exhibits biomembrane oxygenase activity and induces hemolysis in human red blood cells (2015), Arch. Biochem. Biophys., 584, 116-124 .
[Ogorodnikova 2015] Ogorodnikova, A.V.; Gorina, S.S.; Mukhtarova, L.S.; Mukhitova, F.K.; Toporkova, Y.Y.; Hamberg, M.; Grechkin, A.N. Stereospecific biosynthesis of (9S,13S)-10-oxo-phytoenoic acid in young maize roots (2015), Biochim. Biophys. Acta, 1851, 1262-1270 .
[Roychowdhury 2016] Roychowdhury, M.; Li, X.; Qi, H.; Li, W.; Sun, J.; Huang, C.; Wu, D. Functional characterization of 9-/13-LOXs in rice and silencing their expressions to improve grain qualities (2016), BioMed Res. Int., 2016, 4275904.
[Schiller 2015] Schiller, D.; Contreras, C.; Vogt, J.; Dunemann, F.; Defilippi, B.G.; Beaudry, R.; Schwab, W. A dual positional specific lipoxygenase functions in the generation of flavor compounds during climacteric ripening of apple (2015), Hortic. Res., 2, 15003-15015 .
[Zhou 2014] Zhou, G.; Ren, N.; Qi, J.; Lu, J.; Xiang, C.; Ju, H.; Cheng, J.; Lou, Y. The 9-lipoxygenase Osr9-LOX1 interacts with the 13-lipoxygenase-mediated pathway to regulate resistance to chewing and piercing-sucking herbivores in rice (2014), Physiol. Plant., 152, 59-69 .
[Cao 2016] Cao, S.; Chen, H.; Zhang, C.; Tang, Y.; Liu, J.; Qi, H. Heterologous expression and biochemical characterization of two lipoxygenases in oriental melon, Cucumis melo var. makuwa Makino (2016), PLoS ONE, 11, e0153801 .
[Pilati 2017] Pilati, S.; Brazzale, D.; Guella, G.; Milli, A.; Ruberti, C.; Biasioli, F.; Zottini, M.; Moser, C. The onset of grapevine berry ripening is characterized by reactive oxygen species accumulation and 13-lipoxygenase-derived galactolipid peroxides in the chloroplasts (2017), Acta Hortic., 1157, 105-112 .
[Kalms 2017] Kalms, J.; Banthiya, S.; Galemou Yoga, E.; Hamberg, M.; Holzhutter, H.G.; Kuhn, H.; Scheerer, P. The crystal structure of Pseudomonas aeruginosa lipoxygenase Ala420Gly mutant explains the improved oxygen affinity and the altered reaction specificity (2017), Biochim. Biophys. Acta, 1862, 463-473 .
[Park 2020] Park, J.Y.; Kim, C.H.; Choi, Y.; Park, K.M.; Chang, P.S. Catalytic characterization of heterodimeric linoleate 13S-lipoxygenase from black soybean (Glycine max (L.) Merr.) (2020), Enzyme Microb. Technol., 139, 109595 .
[Ogawa 2020] Ogawa, M.; Ishihara, T.; Isobe, Y.; Kato, T.; Kuba, K.; Imai, Y.; Uchino, Y.; Tsubota, K.; Arita, M. Eosinophils promote corneal wound healing via the 12/15-lipoxygenase pathway (2020), FASEB J., 34, 12492-12501 .
[Upadhyay 2019] Upadhyay, R.K.; Handa, A.K.; Mattoo, A.K. Transcript abundance patterns of 9- and 13-lipoxygenase subfamily gene members in response to abiotic stresses (heat, cold, drought or salt) in tomato (Solanum lycopersicum L.) highlights member-specific dynamics relevant to each stress (2019), Genes (Basel), 10, 683 .
[Wang 2019] Wang, J.; Hu, T.; Wang, W.; Hu, H.; Wei, Q.; Wei, X.; Bao, C. Bioinformatics analysis of the lipoxygenase gene family in radish (Raphanus sativus) and functional characterization in response to abiotic and biotic stresses (2019), Int. J. Mol. Sci., 20, 6095 .
[Maynard 2021] Maynard, D.; Chibani, K.; Schmidtpott, S.; Seidel, T.; Spross, J.; Viehhauser, A.; Dietz, K.J. Biochemical characterization of 13-lipoxygenases of Arabidopsis thaliana (2021), Int. J. Mol. Sci., 22, 10237 .
[Liburdi 2021] Liburdi, K.; Esti, M.; Petroselli, V.; Mendler-Drienyovszki, N.; Radicetti, E.; Mancinelli, R. Catalytic properties of lipoxygenase extracted from different varieties of Pisum sativum and Lens culinaris (2021), J. Food Biochem., 45, e13617 .
[Goftari 2019] Goftari, S.N.; Sadeghian, H.; Bahrami, A.R.; Maleki, F.; Matin, M.M. Stylosin and some of its synthetic derivatives induce apoptosis in prostate cancer cells as 15-lipoxygenase enzyme inhibitors (2019), Naunyn Schmiedebergs Arch. Pharmacol., 392, 1491-1502 .
[Menga 2020] Menga, V.; Trono, D. The molecular and functional characterization of the durum wheat lipoxygenase TdLOX2 suggests its role in hyperosmotic stress response (2020), Plants (Basel), 9, 1233 .
[Qian 2017] Qian, H.; Xia, B.; He, Y.; Lu, Z.; Bie, X.; Zhao, H.; Zhang, C.; Lu, F. Expression, purification, and characterization of a novel acidic lipoxygenase from Myxococcus xanthus (2017), Protein Expr. Purif., 138, 13-17 .